L20_leader regulon
Clostridium difficile 630, RegPrecise 3

Biological process: Ribosome biogenesis
Regulator family: RF00558
Regulog: L20_leader - Clostridiaceae
Regulator type: RNA regulatory element
Size: 3 genes in 1 operons
Method: comparative genomics reconstruction; positions are relative to the first gene's start codon

Regulated operons:
- infC-rpmI-rplT. Element: AAACAAAGAAGAAGT... at -163 (score 31.9). Genes: infC (CD0685): Translation initiation factor 3; rpmI (CD0686): LSU ribosomal protein L35p; rplT (CD0687): LSU ribosomal protein L20p.
